Organism: Homo sapiens
Source: HGNC, mainclass

Members (6):
- OOSP1, OOSP2, OOSP3, OOSP4A, OOSP4B, PLAC1

Category: OOSP family